A glycan

[Properties]
  Mass: 2298.1
  Composition: (Gal)3 (GlcNAc)5 (Man)3 (Neu5Ac)1

The glycan described above: (Gal)3 (GlcNAc)5 (Man)3 (Neu5Ac)1
KEGG glycan G02185

[Cross-references]
  CCSD
  GlyTouCan: G35283JZ
  JCGGDB: JCGG-STR009262
